Organism: Homo sapiens
Source: HTRIdb
Content: experimentally verified transcription factor binding to human genes, grouped by technique and paper

Electrophoretic Mobility Shift Assay, PMID 17350616 (1):
ESR1

Electrophoretic Mobility Shift Assay, PMID 17956871 (1):
IBSP

Transcription factor: RUNX2 (RUNX family transcription factor 2)
